cimifugin
Homo sapiens, Comparative Toxicogenomics Database, MeSH C533198

Effects on cell and tissue processes:
- cimifugin inhibits the reaction [[p-Methoxy-N-methylphenethylamine results in increased positive regulation of histamine secretion by mast cell] which results in increased secretion of Histamine], in Mast Cells, Cells, Cultured (PMID 31050150)
